MNXR163313: Dagpf181181r

Reaction: Diacylglycerol(plasmodium,C18:1,C18:1) [side 1] = Diacylglycerol(plasmodium,C18:1,C18:1) [side 2]
Mass and charge balanced. Transport between compartments.

The same reaction in each source database:
- BiGG dag_pf_18_1_18_1_tr (Dagpf181181r): Diacylglycerol(plasmodium,C18:1,C18:1) [cytosol] = Diacylglycerol(plasmodium,C18:1,C18:1) [endoplasmic reticulum]
- BiGG dag_pf_18_1_18_1tg (Dagpf181181tg): Diacylglycerol(plasmodium,C18:1,C18:1) [Golgi] = Diacylglycerol(plasmodium,C18:1,C18:1) [cytosol]
